Pathway: S-adenosyl-L-methionine biosynthesis
Organism: Corynebacterium glutamicum (strain ATCC 13032 / DSM 20300 / JCM 1318 / BCRC 11384 / CCUG 27702 / LMG 3730 / NBRC 12168 / NCIMB 10025 / NRRL B-2784 / 534)

Class: Amino-acid biosynthesis

Sub-pathway: S-adenosyl-L-methionine from L-methionine
Step 1 of 1: S-adenosylmethionine synthase, gene metK (Cgl1603), UniProt Q9K5E4, EC 2.5.1.6
  L-methionine + ATP + H2O = S-adenosyl-L-methionine + phosphate + diphosphate [RHEA:21080]
  Cofactors: Mg(2+), K(+)
  Location: Cytoplasm
  Evidence for the pathway: by sequence model
